Glucose-6-phosphate dehydrogenase in the pentose phosphate pathway
Glucose-6-Phosphate Dehydrogenase-Deficiency in Transfusion Medicine: The Unknown Risks. Richard O. Francis, et al. Vox Sang. ;105(4):271-282. PMC3797222, Figure 1

Glucose-6-phosphate dehydrogenase in the pentose phosphate pathway. In response to oxidative stress, superoxide dismutase (SOD) forms H2O2 from the superoxide anion (O2-). Glucose-6-phosphate dehydrogenase (G6PD) catalyzes the first step of the pentose phosphate pathway using glucose-6-phosphate (G6P), formed as a result of phosphorylation of glucose by hexokinase (HK), and NADP+, to produce NADPH and 6-phosphogluconate (6PG). NADPH acts as an electron donor in the reduction of oxidized glutathione (GSSG) by glutathione reductase (GR) to produce reduced glutathione (GSH). H2O2 is reduced to water by either glutathione peroxidase (GPx) or catalase, the latter of which also utilizes NADPH for its enzymatic function.

Text mining of the figure suggests these Homo sapiens genes: GPX8, GPX7, G6PD, SOD2, GPX2, GPX5, GPX4, SOD3, GPX3, GPX1, SOD1, GPX6
